Defective SLC34A3 causes Hereditary hypophosphatemic rickets with hypercalciuria (HHRH)

Organism: Homo sapiens
Source: Reactome R-HSA-5619097

Part of: SLC transporter disorders

SLC34A3 is almost exclusively expressed at the apical membranes of kidney proximal tubules and encodes a Na+/Pi cotransporter. It cotransports 2 Na+ ions with every phosphate (Pi) (electroneutral transport). Defects in SLC34A3 are the cause of hereditary hypophosphatemic rickets with hypercalciuria (HHRH; MIM:241530), an autosomal recessive form of hypophosphatemia characterised by reduced renal phosphate reabsorption and rickets (Bergwitz et al. 2006, Segawa et al. 2013, Forster et al. 2013).
Evidence (PubMed): 23506879, 24076642, 16358214

Steps:

Step 1. Defective SLC34A3 does not cotransport Pi, 2Na+
SLC34A3 is almost exclusively expressed at the apical membranes of kidney proximal tubules and encodes a Na+/Pi cotransporter. It cotransports 2 Na+ ions with every phosphate (Pi) (electroneutral transport). Defects in SLC34A3 are the cause of hereditary hypophosphatemic rickets with hypercalciuria (HHRH; MIM:241530), an autosomal recessive form of hypophosphatemia characterised by reduced renal phosphate reabsorption and rickets. Mutations causing HHRH include G191R, P303Rfs*40, C77Afs*75, R468W and G196R (Chi et al. 2014, Lorenz-Depiereux et al. 2006, Bergwitz et al. 2006).
Failed reaction: it does not take place, and no products form. Normal inputs: 2 Na+ + Pi
Takes place in: extracellular region
Defective catalyst: SLC34A3 mutants [plasma membrane], lacking its normal sodium:phosphate symporter activity
Where:
  SLC34A3 mutants = any of SLC34A3 C77Afs*75, SLC34A3 G191R, SLC34A3 P303Rfs*40, SLC34A3 R468W, SLC34A3 G196R
  SLC34A3 C77Afs*75: with Replacement of residues 77 to 150 by AGSSAACTSSSALWTSSAPPSSCWAAKWPETSSRTTWCCPTLWLDWSLACWSQPWCRVPARPPPSWSAWWLLSC
  SLC34A3 P303Rfs*40: with Replacement of residues 303 to 341 by RRTGCPAATCLRARSSRTWPWAASCWPAPCWCSAAAWSS
Evidence (PubMed): 24246249, 16358215, 16358214

Genes (1): SLC34A3